Protein complexes predicted from mass spectrometry experiments, hu.MAP 3.0, confidence level 2 of 6 (1 is the highest)
Organism: Homo sapiens

Complex 06749.1: TAF1C, TAF1A
Complex 06750.1: SYT5, SYT1, VLDLR, SYT2
Complex 06751.1: GTF2IRD2B, GTF2IRD2
Complex 06752.1: WWP2, CPSF6, TMEM255A, RC3H1, USP6NL, WWP1
Complex 06753.1: BCKDK, GCNT3
Complex 06754.1: PEX14, FOXP4, PAPOLG, DNAI2
Complex 06755.1: YLPM1, ZNF638, RBM12B, PPHLN1, NCOA5, SLTM
Complex 06756.1: BCL7A, MRTFA
Complex 06757.1: RTL9, ESYT1, UGT1A7, UGT1A10, UGT1A8
Complex 06758.1: MDM4, CCNDBP1, CSNK1A1L, PELI1
Complex 06759.1: GIP, DLX6, TMEM130
Complex 06760.1: TIMM23, SLC25A6, SLC16A1, SLC25A11
Complex 06761.1: TRMT10C, HSD17B10, ELAC2, SLC35B3
Complex 06762.1: AGRN, EDN3, PKD1, CTBS
Complex 06763.1: PLEKHG3, PPP1R12A, COBL, TPM2, MYL6B, TPM4, NEXN, SPECC1, SPECC1L, ARHGAP11A, MPRIP, LMO7, LRCH3, DOCK7, KCTD10, CGN, PPP1R9A, MYO5B
Complex 06764.1: PROZ, FOXG1
Complex 06765.1: ATMIN, DNAL4, DYNLL1, TP53BP1, MORC3, ZNF710, DYNLL2, ZNF608
Complex 06766.1: MTX3, APOOL, CARD19
Complex 06767.1: DTX3, CHFR
Complex 06768.1: ANK3, MAPK8IP2, MAPK8IP1
Complex 06769.1: AP1G1, AP1G2, AP1S2, AP1S1, AP1B1, MEA1, AFTPH, AP1S3, AP1M1, HEATR5B, SYNRG, AP1M2
Complex 06770.1: SCGN, NRIP1, SNAP25, CTF1, TRIM46, ZC3H12C
Complex 06771.1: CLDN3, HPRT1
Complex 06772.1: SPATA1, TLK2
Complex 06773.1: SEC24C, BTBD3
Complex 06774.1: B3GLCT, ADAMTS13
Complex 06775.1: MANBA, ADAM10, PLXNB2, CRLF1, GUSB, GAA, ALPG, IGF2R, COL6A2, PDIA4, HLA-E, HSP90B1, NAGA, PAM, PCSK6, CHRNA5, GALNS, PRCP, ECE1, MAN2A2, SGSH, NAGLU, LAMB2, NOMO3, NAAA, PLAUR, MGAT5, DNAJC3, LAMB3, FAT1, GANAB, TAFAZZIN, MAN2A1, POFUT4, CERCAM, SEL1L3, GALNT18, POGLUT2, DHFR2, P3H3, CHPF, LARGE2, SUMF1, POGLUT1, P3H4, PIGT, FKBP10, DCBLD2, SDF2, LGMN, AGPAT1, FUCA2, EDEM3, TOR3A, CACNA2D2, CELSR1, SEL1L, MAN2B2, LOXL2, HYOU1
Complex 06776.1: NCALD, SSX1
Complex 06777.1: ACACA, DYNC2I1
Complex 06778.1: TNNC2, CD300C, DTD1, CNPPD1
Complex 06779.1: HAT1, NPAT, MMS22L, CDAN1, IPO4, TONSL, ASF1B, ASF1A, CDIN1
Complex 06780.1: PLA2G10, TDP2, G6PD, NCOA1, ZSWIM7, SWSAP1
Complex 06781.1: SYCE2, CRLF3
Complex 06782.1: GPSM3, MAU2
Complex 06783.1: TEX9, CCDC112, CCDC148, NOL4L
Complex 06784.1: SLC31A2, ABHD16A, CMTM5
Complex 06785.1: TBC1D3F, SH2B2, ZBTB49, WDR83, RIMS4, ZHX1
Complex 06786.1: KCNIP4, APMAP, KCNIP1, KCNIP3
Complex 06787.1: HIP1, PIK3C2A, GAK, STAMBP, CLTA, NUMB, CLTCL1, DAB2, PICALM, CLINT1, TNRC6A, DENND1A, STAMBPL1, ZNF106, WNK1, C10orf88, BMP2K, GTSE1
Complex 06788.1: COX20, GBF1
